fatty acid beta-oxidation
Source: HumanCyc, through Pathway Commons. Organism: Homo sapiens.
Genes (15): ACAA1, ACAA2, ACSBG1, ACSBG2, ACSL6, ECHS1, ECI1, ECI2, EHHADH, HADH, HADHA, HADHB, HSD17B10, SCP2, SLC27A2
Small molecules (10): (R)-3-hydroxyacyl-CoA; (S)-3-hydroxyacyl-CoA; 2,3,4-saturated fatty acid(1-); 2,3,4-saturated fatty acyl CoA(4-); 3-oxo-fatty acyl-CoA; acetyl-CoA(4-); adenosine 5'-monophosphate(2-); cis-3-enoyl-CoA; coenzyme A(4-); trans-2-enoyl-CoA
Pathway Commons derived these pairs by rule from the database's reactions. Any PMIDs belong to those reactions, and may not test the pair.

Binary relations derived from the pathway's reactions:
ACAA1 catalyses a step that precedes the step catalysed by ACAA2 [PMID 18371312]; ACSBG1, ACSBG2; ACSL6 [PMID 15655248]; HADHB [PMID 3597357, 4062874, 7639525, 8824301, 10502673]; SCP2 [PMID 1679347, 1703300, 7487879, 7649996, 7775433, 7923814 and 13 more]; SLC27A2 [PMID 7649996, 7775433, 7923814, 8584017, 9568246, 9784915 and 14 more].
ACAA2 catalyses a step that precedes the step catalysed by ACAA1 [PMID 3597357, 4062874, 9469587, 9819701, 10407780, 10502673 and 1 more].
ECHS1 catalyses a step that precedes the step catalysed by EHHADH [PMID 1121275, 15060085, 20167786]; HADHA [PMID 1121275]; HADH [PMID 1121275, 2817332, 4452359, 6137188, 7558027, 7567999 and 27 more]; HSD17B10 [PMID 1121275, 4452359, 6137188, 7558027, 7567999, 7649996 and 26 more].
ECI1 catalyses a step that precedes the step catalysed by ECHS1 [PMID 1121275, 7775433, 7923814, 9568246, 9920399, 10407780 and 4 more]; EHHADH [PMID 15060085, 20167786]; HADHA.
ECI2 catalyses a step that precedes the step catalysed by ECHS1 [PMID 1121275, 7775433, 7923814, 9568246, 9920399, 10407780 and 4 more]; EHHADH [PMID 10419495, 15060085, 20167786]; HADHA [PMID 10419495].
EHHADH catalyses a step that precedes the step catalysed by ACAA1 [PMID 486181, 1651711, 1679347, 6766863, 6798973, 7487879 and 25 more]; ACAA2 [PMID 15060085, 18371312, 20167786]; HADHA, HADHB [PMID 15060085, 20167786]; HADH [PMID 2817332, 10231530, 15060085, 20167786]; HSD17B10 [PMID 9553139, 15060085, 20167786]; SCP2 [PMID 1679347, 1703300, 7487879, 8188243, 10706581, 11591435 and 4 more].
HADH catalyses a step that precedes the step catalysed by ACAA1 [PMID 2817332, 3597357, 4062874, 6766863, 7567999, 7946524 and 4 more]; ACAA2 [PMID 2817332, 3597357, 4062874, 7567999, 7649996, 7775433 and 21 more]; HADHB [PMID 1550553, 2817332, 3597357, 4062874, 7558027, 7567999 and 27 more]; SCP2 [PMID 2817332, 10231530, 10706581].
HADHA catalyses a step that precedes the step catalysed by ACAA1 [PMID 6766863, 11330072]; ACAA2 [PMID 1550553, 4721607, 8241273, 18371312]; EHHADH [PMID 15060085, 20167786]; HADHB; HADH [PMID 2817332, 10231530]; HSD17B10 [PMID 9553139]; SCP2 [PMID 10706581].
HADHB catalyses a step that precedes the step catalysed by ACAA1 [PMID 3597357, 4062874, 9469587, 9819701, 10407780, 10502673].
HSD17B10 catalyses a step that precedes the step catalysed by ACAA1 [PMID 6766863, 7567999, 7946524, 9553139, 11330072, 11969204]; ACAA2 [PMID 7567999, 7649996, 7775433, 7846063, 7923814, 7946524 and 15 more]; HADHB [PMID 7558027, 7567999, 7649996, 7775433, 7846063, 7923814 and 20 more]; SCP2 [PMID 9553139, 10706581].
SCP2 catalyses a step that precedes the step catalysed by ACAA1 [PMID 1679347, 1703300, 3597357, 3821403, 4062874, 7487879 and 31 more].
(S)-3-hydroxyacyl-CoA is consumed under control of EHHADH [PMID 15060085, 20167786]; HADHA; HADH [PMID 2817332, 10231530]; HSD17B10 [PMID 9553139].
3-oxo-fatty acyl-CoA is consumed under control of ACAA1 [PMID 6766863, 11330072]; ACAA2 [PMID 18371312]; HADHB; SCP2 [PMID 10706581].
cis-3-enoyl-CoA is consumed under control of ECI1; ECI2 [PMID 10419495].
trans-2-enoyl-CoA is consumed under control of ECHS1 [PMID 1121275]; EHHADH [PMID 15060085, 20167786]; HADHA.
coenzyme A(4-) is consumed under control of ACAA1 [PMID 1679347, 3821403, 6766863, 7487879, 7649996, 7775433 and 30 more]; ACAA2 [PMID 7649996, 7775433, 7923814, 8584017, 9469587, 9568246 and 10 more]; ACSBG1 [PMID 10954726, 12975357, 16371355]; ACSBG2 [PMID 10954726, 12975357, 16371355, 16868315, 17762044]; ACSL6 [PMID 10548543, 15655248, 17379924, 17681178]; HADHB [PMID 1550553, 7639525, 7649996, 7775433, 7923814, 8584017 and 11 more]; SCP2 [PMID 1703300, 8656081, 9245689, 10706581, 11734571, 12543708 and 1 more]; SLC27A2 [PMID 9784915, 10198260, 10479480, 10675551, 10749848, 11060359 and 10 more].
2,3,4-saturated fatty acid(1-) is consumed under control of ACSBG1, ACSBG2, ACSL6; SLC27A2 [PMID 10198260].
(S)-3-hydroxyacyl-CoA is used to produce 3-oxo-fatty acyl-CoA.
Each of (R)-3-hydroxyacyl-CoA, trans-2-enoyl-CoA is used to produce (S)-3-hydroxyacyl-CoA.
3-oxo-fatty acyl-CoA is used to produce 2,3,4-saturated fatty acyl CoA(4-), acetyl-CoA(4-).
Each of cis-3-enoyl-CoA, 2,3,4-saturated fatty acyl CoA(4-) is used to produce trans-2-enoyl-CoA.
coenzyme A(4-) is used to produce adenosine 5'-monophosphate(2-) [PMID 3705620, 5862532, 7061490, 7061494, 10198260, 10434065 and 28 more]; acetyl-CoA(4-) [PMID 238571, 676035, 1121274, 1127438, 1358203, 1371749 and 117 more]; 2,3,4-saturated fatty acyl CoA(4-).
2,3,4-saturated fatty acid(1-) is used to produce 2,3,4-saturated fatty acyl CoA(4-), adenosine 5'-monophosphate(2-).
ACAA1 controls production of acetyl-CoA(4-) [PMID 1679347, 3821403, 6766863, 7487879, 7649996, 7775433 and 29 more]; 2,3,4-saturated fatty acyl CoA(4-) [PMID 6766863, 11330072].
ACAA2 controls production of acetyl-CoA(4-) [PMID 7649996, 7775433, 7923814, 9469587, 9568246, 9819701 and 9 more]; 2,3,4-saturated fatty acyl CoA(4-) [PMID 18371312].
Each of ACSBG1, ACSBG2 controls production of adenosine 5'-monophosphate(2-) [PMID 10954726, 12975357, 16371355]; 2,3,4-saturated fatty acyl CoA(4-).
ACSL6 controls production of adenosine 5'-monophosphate(2-) [PMID 10548543, 15655248, 17379924, 17681178]; 2,3,4-saturated fatty acyl CoA(4-).
ECHS1 controls production of (S)-3-hydroxyacyl-CoA [PMID 1121275].
ECI1 controls production of trans-2-enoyl-CoA.
ECI2 controls production of trans-2-enoyl-CoA [PMID 10419495].
EHHADH controls production of (S)-3-hydroxyacyl-CoA, 3-oxo-fatty acyl-CoA [PMID 15060085, 20167786].
HADH controls production of 3-oxo-fatty acyl-CoA [PMID 2817332, 10231530].
HADHA controls production of (S)-3-hydroxyacyl-CoA, 3-oxo-fatty acyl-CoA.
HADHB controls production of acetyl-CoA(4-) [PMID 1550553, 7649996, 7775433, 7923814, 9469587, 9568246 and 9 more]; 2,3,4-saturated fatty acyl CoA(4-) [PMID 7639525].
HSD17B10 controls production of 3-oxo-fatty acyl-CoA [PMID 9553139].
SCP2 controls production of 2,3,4-saturated fatty acyl CoA(4-), acetyl-CoA(4-) [PMID 10706581].
SLC27A2 controls production of adenosine 5'-monophosphate(2-) [PMID 10198260, 10479480, 10749848, 11980911, 21683154, 27892461]; 2,3,4-saturated fatty acyl CoA(4-) [PMID 10198260].
3-oxo-fatty acyl-CoA reacts with coenzyme A(4-).
coenzyme A(4-) reacts with 2,3,4-saturated fatty acid(1-).